Cer(d18:1/16:0)
Organism: Homo sapiens

Receptors in cell-cell communication lists:
1. CCKAR (Cholecystokinin receptor type A): listed by MetaLinksDB; metabolite binding; score 421
2. CCKBR (Gastrin/cholecystokinin type B receptor): listed by MetaLinksDB; metabolite binding; score 472